Aminoacyl-tRNA biosynthesis (ec00970)

Organism: Escherichia coli K-12 MG1655
Source: ECMDB

Proteins
Alanyl-tRNA synthetase (alaS, b2697, P00957); Arginyl-tRNA synthetase (argS, b1876, P11875); Asparaginyl-tRNA synthetase (asnS, b0930, P0A8M0); Aspartyl-tRNA synthetase (aspS, b1866, P21889); Cysteinyl-tRNA synthetase (cysS, b0526, P21888); Glutaminyl-tRNA synthetase (glnS, b0680, P00962); Glutamyl-tRNA synthetase (gltX, b2400, P04805); Glycyl-tRNA synthetase alpha subunit (glyQ, b3560, P00960); Glycyl-tRNA synthetase beta subunit (glyS, b3559, P00961); Histidyl-tRNA synthetase (hisS, b2514, P60906); Isoleucyl-tRNA synthetase (ileS, b0026, P00956); L-seryl-tRNA(Sec) selenium transferase (selA, b3591, P0A821); Leucyl-tRNA synthetase (leuS, b0642, P07813); Lysyl-tRNA synthetase (lysS, b2890, P0A8N3); Lysyl-tRNA synthetase, heat inducible (lysU, b4129, P0A8N5); Methionyl-tRNA formyltransferase (fmt, b3288, P23882); Methionyl-tRNA synthetase (metG, b2114, P00959); Phenylalanyl-tRNA synthetase alpha chain (pheS, b1714, P08312); Phenylalanyl-tRNA synthetase beta chain (pheT, b1713, P07395); Prolyl-tRNA synthetase (proS, b0194, P16659); Seryl-tRNA synthetase (serS, b0893, P0A8L1); Threonyl-tRNA synthetase (thrS, b1719, P0A8M3); Tryptophanyl-tRNA synthetase (trpS, b3384, P00954); Tyrosyl-tRNA synthetase (tyrS, b1637, P0AGJ9); Uncharacterized protein YjeA (poxA, b4155, P0A8N7); Valyl-tRNA synthetase (valS, b4258, P07118)

Metabolites
Adenosine monophosphate; Adenosine triphosphate; Glycine; L-Alanine; L-Alanyl-tRNA; L-Arginine; L-Asparagine; L-Aspartic acid; L-Cysteine; L-Glutamate; L-Glutamine; L-Glutamyl-tRNA(Glu); L-Histidine; L-Histidyl-tRNA(His); L-Isoleucine; L-Leucine; L-Lysine; L-Lysyl-tRNA; L-Methionine; L-Phenylalanine; L-Proline; L-Prolyl-tRNA(Pro); L-Serine; L-Threonine; L-Tryptophan; L-Tyrosine; L-Tyrosyl-tRNA(Tyr); L-Valine; L-Valyl-tRNA(Val); N10-Formyl-THF; Phosphate; Phosphoroselenoic acid; Phosphoserine; Pyrophosphate; Tetrahydrofolic acid; tRNA(Ala); tRNA(Tyr)

Reactions of these enzymes among the pathway's metabolites
1. Adenosine triphosphate + L-Alanine + tRNA(Ala) <=> Adenosine monophosphate + Pyrophosphate + L-Alanyl-tRNA; enzyme: Alanyl-tRNA synthetase (alaS)
2. Adenosine triphosphate + tRNA(Tyr) + L-Tyrosine <=> Adenosine monophosphate + Pyrophosphate + L-Tyrosyl-tRNA(Tyr); enzyme: Tyrosyl-tRNA synthetase (tyrS)